Pathway figure: Schematic illustration for non-genomic modulation of E2 dependent LTP induction in rat hippocampus
Paper: Local synthesis and function of neuro-estrogen and neuro-androgen: impact on the hippocampus-related cognition and neuronal plasticity. Suguru Kawato, et al. Front Cell Neurosci. 2026 Jan 28;19(NA). PMC12892977, F2

Caption: Schematic illustration for non-genomic modulation of E2 dependent LTP induction in rat hippocampus. LTP-induction in the presence and absence of E2 under weak (subthreshold) theta burst stimulation. (A) In the absence of E2, LTP cannot be induced. (B) In the presence of E2, the following signal cascade works: E2 drives kinases via mERα → kinase activation → phosphorylation NR2B subunit of NMDA receptor → increased Ca2+ influx → activation of CaMKII → phosphorylation of AMPA receptor → induction of LTP (E2-LTP) (modified from Hasegawa et al., 2015). It should be noted that DHT promotes mAR-mediated suppression of E2-LTP via activation of calcineurin (Hasegawa et al., 2015; Tozzi et al., 2019). mAR and mER are anchored to the membrane via palmitoylation. In female rat hippocampus, mERα forms complex with mGluR1, but not in male rat. It is not clear whether the involvement of ERα or ERβ in signaling pathway of LTP-induction is the same or not between mice and rats
